MNXR153158: Phosphatidylinositol synthase (Homo sapiens)

Reaction: CMP (MNXM1103302) + 1-phosphatidyl-1D-myo-inositol(1-) (MNXM730338) = myo-inositol (MNXM1105941) + CDP-diacylglycerol(2-) (MNXM732258)
Not balanced or not checked.
Compounds:
- CMP (MNXM1103302; chebi:60377), C9H12N3O8P, charge -2, SMILES NC1=NC(=O)N([C@@H]2O[C@H](COP(=O)([O-])[O-])[C@@H](O)[C@H]2O)C=C1
- 1-phosphatidyl-1D-myo-inositol(1-) (MNXM730338; biggM:pail_cho)
- myo-inositol (MNXM1105941; chebi:17268), C6H12O6, charge 0, SMILES O[C@H]1[C@H](O)[C@@H](O)[C@H](O)[C@@H](O)[C@H]1O
- CDP-diacylglycerol(2-) (MNXM732258; biggM:cdpdag_cho)
EC numbers: 2.7.8.11 (CDP-diacylglycerol--inositol 3-phosphatidyltransferase)

The same reaction in each source database:
- BiGG CDIPTr_cho (Phosphatidylinositol synthase (Homo sapiens)): CMP C9H12N3O8P + H+ + 1-phosphatidyl-1D-myo-inositol(1-) = Myo-Inositol + CDP-diacylglycerol(2-)
